Pathway figure: Low-Cost Algorithms for Metabolic Pathway Pairwise Comparison
Paper: Low-Cost Algorithms for Metabolic Pathway Pairwise Comparison. Esteban Arias-Méndez, et al. Biomimetics (Basel). 2022 Mar;7(1):27. PMC8883897, F9

Caption: Possible traversals or lectures from a single pathway. Original figure from MetaCyc.
